Network and pathway analysis of shared networks between AD and T2D
Transcriptomic and Network Analysis Highlight the Association of Diabetes at Different Stages of Alzheimer’s Disease. Jose A. Santiago, et al. Front Neurosci. 2019;13:1273. PMC6895844, F6

Network and pathway analysis of shared networks between AD and T2D. Integrative meta-analysis was performed on datasets from AD and T2D subjects to identify shared dysregulated genes between both diseases. Entrez gene identifiers from the genes identified in the meta-analyses were imported into NetworkAnalyst for network and pathway analyses. In NetworkAnalyst, we selected tissue-specific networks derived from the protein–protein interaction database from human whole blood. The minimum connected network was selected for further pathway analysis. Results from the pathway analysis are derived from the KEGG and Reactome. Shared networks between AD and T2D were enriched predominantly in genes associated to infectious diseases and inflammation (blue circles) and the phosphatidylinositol 3-kinase and protein kinase B (PI3K-AKT) signaling pathway (pink circles).

Automatic matches of the figure's words to Homo sapiens gene names (unchecked): EED, RYBP, MATR3, EIF4A2, CUL3, CDC5L, BCLAF1, TNFSF10, YWHAG, SENP6, CD81, SNRPG, COPS5, SRSF1, FADD, LSM3, CUL1, GABARAPL1, ESR1, MDM2, EIF3L, SNRPE, MAP1LC3A, CBX3, CSNK2A1, CAND1, IFIT1, RPL17, TP53, ARGLU1, ARRB2, RPL31, PARP1, DEK, ETS1, NUCLEOLIN, TARDBP, BRCA1, TNFAIP3, CUL2, ITGA4, GABARAPL2, OBSL1, RPS15A, UBE3A, HSPH1, SIRT7, EIF3E, APP, SRRM1, ELAVL1, HLA-B, GRB2, EGFR, ISG15, BLNK, LY96, FN1, RPL9, WASL, MYC, CALM1, PAN2, YWHAZ, VCAM1, YWHAE, CTNNB1, CDKN1A, DDX1, HUWE1, ERBB4, SET, NCK1, ABL1, PSMC6, SMC3
